ammodytoxin A
Homo sapiens, Comparative Toxicogenomics Database, MeSH C068117

Effects on cell and tissue processes:
- ammodytoxin A analog results in increased phospholipid catabolic process, in HEK293 Cells (PMID 23266427)
- ammodytoxin A results in increased phospholipid catabolic process, in HEK293 Cells (PMID 23266427)
